Reaction: hexadecanoate (MNXM108) + holo-[(hydroxy)phthioceranic acid synthase] (MNXM1091059) + ATP (MNXM3) = hexadecanoyl-[(hydroxy)phthioceranic acid synthase] (MNXM1091054) + diphosphate (MNXM11) + AMP (MNXM728294)
Not balanced or not checked.
Compounds:
- hexadecanoate (MNXM108; chebi:7896), C16H31O2, charge -1, SMILES CCCCCCCCCCCCCCCC(=O)[O-]
- holo-[(hydroxy)phthioceranic acid synthase] (MNXM1091059; rheaG:15305)
- ATP (MNXM3; chebi:30616), C10H12N5O13P3, charge -4, SMILES NC1=NC=NC2=C1N=CN2[C@@H]1O[C@H](COP(=O)([O-])OP(=O)([O-])OP(=O)([O-])[O-])[C@@H](O)[C@H]1O
- hexadecanoyl-[(hydroxy)phthioceranic acid synthase] (MNXM1091054; rheaG:15244)
- diphosphate (MNXM11; chebi:33019), HO7P2, charge -3, SMILES [H]OP(=O)([O-])OP(=O)([O-])[O-]
- AMP (MNXM728294; chebi:456215), C10H12N5O7P, charge -2, SMILES NC1=NC=NC2=C1N=CN2[C@@H]1O[C@H](COP(=O)([O-])[O-])[C@@H](O)[C@H]1O

The same reaction in each source database:
- Rhea: holo-[(hydroxy)phthioceranic acid synthase] + hexadecanoate + ATP = hexadecanoyl-[(hydroxy)phthioceranic acid synthase] + AMP + diphosphate

Names: long-chain fatty acid adenylase/transferase FadD23
EC numbers: 6.2.1.57 (long-chain fatty acid adenylase/transferase FadD23)
Source identifiers: Rhea 59164
MetaNetX MNXR171264
